11-Dehydro-thromboxane B2 (cpd03553) in ModelSEED biochemistry

formula C20H31O6, charge -1, mass 367.0; SMILES CCCCC[C@H](O)/C=C/[C@H]1OC(=O)C[C@H](O)[C@@H]1C/C=C\CCCC(=O)[O-]; InChIKey KJYIVXDPWBUJBQ-UHHGALCXSA-M

Synonyms: (5Z)-7-{(2R,3S,4S)-4-hydroxy-2-[(1E,3S)-3-hydroxyoct-1-en-1-yl]-6-oxooxan-3-yl}hept-5-enoate; (5Z,13E,15S)-9a,15-dihydroxy-11-oxothromboxa-5,13-dien-1-oate; (5Z,13E,15S)-9alpha,15-dihydroxy-11-oxothromboxa-5,13-dien-1-oate; 11-dehydro-TXB22(1-); 11-dehydro-TXB2; 11-keto-thromboxane B2

KEGG C05964; MetaCyc CPD-24685; ChEBI 136539

Formed in:
- Thromboxane B2 + A <=> 11-Dehydro-thromboxane B2 + AH2 (rxn06842)
- NAD + thromboxane B2 <=> NADH + H+ + 11-Dehydro-thromboxane B2 (rxn53298)